MNXR96373: Fatty acid biosynthesis (n-C10:0)

Reaction: 3 CO2 + 8 NADP(+) + 3 acyl carrier protein + Decanoyl-ACP (n-C10:0ACP) + 4 H2O = acetoacetyl-[acp] + 3 carboxyacetyl-[acyl-carrier protein] + 8 NADPH
Not balanced or not checked.
Compounds:
- CO2 (MNXM13; chebi:16526), CO2, charge 0, SMILES O=C=O
- NADP(+) (MNXM5; chebi:58349), C21H25N7O17P3, charge -3, SMILES NC(=O)C1=CC=C[N+]([C@@H]2O[C@H](COP(=O)([O-])OP(=O)([O-])OC[C@H]3O[C@@H](N4C=NC5=C4N=CN=C5N)[C@H](OP(=O)([O-])[O-])[C@@H]3O)[C@@H](O)[C@H]2O)=C1
- acyl carrier protein (named as in the source reaction)
- Decanoyl-ACP (n-C10:0ACP) (MNXM90236; biggM:dcaACP)
- H2O (WATER; mnx:WATER), H2O, charge 0, SMILES [H]O[H]
- acetoacetyl-[acp] (MNXM727386; chebi:2393), C4H5O2S*, charge 0, SMILES [*]SC(=O)CC(C)=O
- carboxyacetyl-[acyl-carrier protein] (MNXM731937; chebi:17330), C3H3O3S*, charge 0, SMILES [*]SC(=O)CC(=O)O
- NADPH (MNXM738702; chebi:57783), C21H26N7O17P3, charge -4, SMILES NC(=O)C1=CN([C@@H]2O[C@H](COP(=O)([O-])OP(=O)([O-])OC[C@H]3O[C@@H](N4C=NC5=C4N=CN=C5N)[C@H](OP(=O)([O-])[O-])[C@@H]3O)[C@@H](O)[C@H]2O)C=CC1

The same reaction in each source database:
- BiGG C100SN (Fatty acid biosynthesis (n-C10:0)): 3 Acyl carrier protein + 3 CO2 CO2 + Decanoyl-ACP (n-C10:0ACP) + 4 H2O H2O + 8 Nicotinamide adenine dinucleotide phosphate = Acetoacetyl-ACP + 11 H+ + 3 Malonyl-[acyl-carrier protein] + 8 Nicotinamide adenine dinucleotide phosphate - reduced
